EC 1.1.1.244: methanol dehydrogenase (BRENDA) (part 3 of 3)

Organism:
- thermotolerant methylotrophic strain C1; Bacillus methanolicus [Arfman 1997]

KM (mM):
- 0.23 NAD+ pH 9.5, 55°C, wild-type enzyme; Lysinibacillus xylanilyticus [Lee 2020]
- 0.25 ethanol pH 9.5, 55°C, wild-type enzyme; Lysinibacillus xylanilyticus [Lee 2020]
- 0.5 butanol pH 9.5, 55°C, wild-type enzyme; Lysinibacillus xylanilyticus [Lee 2020]
- 1.09 n-Propanol pH 9.5, 55°C, wild-type enzyme; Lysinibacillus xylanilyticus [Lee 2020]
- 1.19 ethanol pH 9.5, 55°C, mutant enzyme A164F; Lysinibacillus xylanilyticus [Lee 2020]
- 1.38 ethanol pH 9.5, 55°C, mutant enzyme T141S; Lysinibacillus xylanilyticus [Lee 2020]
- 1.82 n-Propanol pH 9.5, 55°C, mutant enzyme T141S; Lysinibacillus xylanilyticus [Lee 2020]
- 10.35 methanol pH 9.5, 55°C, mutant enzyme S101V; Lysinibacillus xylanilyticus [Lee 2020]
- 17.38 ethanol pH 9.5, 55°C, mutant enzyme S101V; Lysinibacillus xylanilyticus [Lee 2020]
- 2.33 n-Propanol pH 9.5, 55°C, mutant enzyme A164F; Lysinibacillus xylanilyticus [Lee 2020]
- 3.23 methanol pH 9.5, 55°C, wild-type enzyme; Lysinibacillus xylanilyticus [Lee 2020]
- 36.83 methanol pH 9.5, 55°C, mutant enzyme A164F; Lysinibacillus xylanilyticus [Lee 2020]
- 51.24 methanol pH 9.5, 55°C, mutant enzyme T141S; Lysinibacillus xylanilyticus [Lee 2020]
- 9.45 n-Propanol pH 9.5, 55°C, mutant enzyme S101V; Lysinibacillus xylanilyticus [Lee 2020]

Temperature Range [°C]:
- 35 70 35°C: about 40% of maximal activity, 70°C: about 50% of maximal activity; Lysinibacillus xylanilyticus [Lee 2020]

kcat (1/s):
- 0.21 methanol pH 9.5, 55°C, wild-type enzyme; Lysinibacillus xylanilyticus [Lee 2020]
- 0.24 methanol pH 9.5, 55°C, mutant enzyme S101V; Lysinibacillus xylanilyticus [Lee 2020]
- 0.31 n-Propanol pH 9.5, 55°C, mutant enzyme S101V; Lysinibacillus xylanilyticus [Lee 2020]
- 0.33 methanol pH 9.5, 55°C, mutant enzyme A164F; Lysinibacillus xylanilyticus [Lee 2020]
- 0.33 methanol pH 9.5, 55°C, mutant enzyme T141S; Lysinibacillus xylanilyticus [Lee 2020]
- 0.37 NAD+ pH 9.5, 55°C, wild-type enzyme; Lysinibacillus xylanilyticus [Lee 2020]
- 0.46 ethanol pH 9.5, 55°C, wild-type enzyme; Lysinibacillus xylanilyticus [Lee 2020]
- 0.52 butanol pH 9.5, 55°C, wild-type enzyme; Lysinibacillus xylanilyticus [Lee 2020]
- 0.55 n-Propanol pH 9.5, 55°C, wild-type enzyme; Lysinibacillus xylanilyticus [Lee 2020]
- 0.59 ethanol pH 9.5, 55°C, mutant enzyme S101V; Lysinibacillus xylanilyticus [Lee 2020]
- 0.62 ethanol pH 9.5, 55°C, mutant enzyme A164F; Lysinibacillus xylanilyticus [Lee 2020]
- 0.65 ethanol pH 9.5, 55°C, mutant enzyme T141S; Lysinibacillus xylanilyticus [Lee 2020]
- 0.69 n-Propanol pH 9.5, 55°C, mutant enzyme T141S; Lysinibacillus xylanilyticus [Lee 2020]
- 0.79 n-Propanol pH 9.5, 55°C, mutant enzyme A164F; Lysinibacillus xylanilyticus [Lee 2020]

pH Optimum:
- 9.5 in the presence of 10 mM Mg2+; Lysinibacillus xylanilyticus [Lee 2020]

pH Range:
- 8.5 10 pH 8.5: about 50% of maximal activity, pH 10.0: about 90% of maximal activity; Lysinibacillus xylanilyticus [Lee 2020]

kcat/KM (1/mM/s):
- 0.0064 methanol pH 9.5, 55°C, mutant enzyme T141S; Lysinibacillus xylanilyticus [Lee 2020]
- 0.0092 methanol pH 9.5, 55°C, mutant enzyme A164F; Lysinibacillus xylanilyticus [Lee 2020]
- 0.0236 methanol pH 9.5, 55°C, mutant enzyme S101V; Lysinibacillus xylanilyticus [Lee 2020]
- 0.0335 n-Propanol pH 9.5, 55°C, mutant enzyme S101V; Lysinibacillus xylanilyticus [Lee 2020]
- 0.0339 ethanol pH 9.5, 55°C, mutant enzyme S101V; Lysinibacillus xylanilyticus [Lee 2020]
- 0.0668 methanol pH 9.5, 55°C, wild-type enzyme; Lysinibacillus xylanilyticus [Lee 2020]
- 0.34 n-Propanol pH 9.5, 55°C, mutant enzyme A164F; Lysinibacillus xylanilyticus [Lee 2020]
- 0.381 n-Propanol pH 9.5, 55°C, mutant enzyme T141S; Lysinibacillus xylanilyticus [Lee 2020]
- 0.474 ethanol pH 9.5, 55°C, mutant enzyme T141S; Lysinibacillus xylanilyticus [Lee 2020]
- 0.509 n-Propanol pH 9.5, 55°C, wild-type enzyme; Lysinibacillus xylanilyticus [Lee 2020]
- 0.523 ethanol pH 9.5, 55°C, mutant enzyme A164F; Lysinibacillus xylanilyticus [Lee 2020]
- 1.048 butanol pH 9.5, 55°C, wild-type enzyme; Lysinibacillus xylanilyticus [Lee 2020]
- 1.648 NAD+ pH 9.5, 55°C, wild-type enzyme; Lysinibacillus xylanilyticus [Lee 2020]
- 1.861 ethanol pH 9.5, 55°C, wild-type enzyme; Lysinibacillus xylanilyticus [Lee 2020]

References:
[Arfman 1997] Arfman, N.; Hektor, H.J.; Bystrykh, L.V.; Govorukhina, N.I.; Dijkhuizen, L.; Frank, J. Properties of an NAD(H)-containing methanol dehydrogenase and its activator protein from Bacillus methanolicus (1997), Eur. J. Biochem., 244, 426-433.
[Lee 2020] Lee, J.Y.; Park, S.H.; Oh, S.H.; Lee, J.J.; Kwon, K.K.; Kim, S.J.; Choi, M.; Rha, E.; Lee, H.; Lee, D.H.; Sung, B.H.; Yeom, S.J.; Lee, S.G. Discovery and biochemical characterization of a methanol dehydrogenase from Lysinibacillus xylanilyticus (2020), Front. Bioeng. Biotechnol., 8, 67 .